1,4-dihydroxy-2-naphthoate biosynthesis in Escherichia coli O7:K1 (strain IAI39 / ExPEC)

Class: Quinol/quinone metabolism

Sub-pathway: 1,4-dihydroxy-2-naphthoate from chorismate
Step 2 of 7: 2-succinyl-5-enolpyruvyl-6-hydroxy-3-cyclohexene-1-carboxylate synthase, gene menD (ECIAI39_2412), UniProt B7NNU4, EC 2.2.1.9
  isochorismate + 2-oxoglutarate + H(+) = 5-enolpyruvoyl-6-hydroxy-2-succinyl-cyclohex-3-ene-1-carboxylate + CO2 [RHEA:25593]
  Cofactors: Mg(2+), Mn(2+), thiamine diphosphate
  Evidence for the pathway: by sequence model
Step 3 of 7: 2-succinyl-6-hydroxy-2,4-cyclohexadiene-1-carboxylate synthase, gene menH (ECIAI39_2411), UniProt B7NNU3, EC 4.2.99.20
  5-enolpyruvoyl-6-hydroxy-2-succinyl-cyclohex-3-ene-1-carboxylate = (1R,6R)-6-hydroxy-2-succinyl-cyclohexa-2,4-diene-1-carboxylate + pyruvate [RHEA:25597]
  Evidence for the pathway: by sequence model
Step 4 of 7: o-succinylbenzoate synthase, gene menC (ECIAI39_2409), UniProt B7NNU1, EC 4.2.1.113
  (1R,6R)-6-hydroxy-2-succinyl-cyclohexa-2,4-diene-1-carboxylate = 2-succinylbenzoate + H2O [RHEA:10196]
  Cofactors: a divalent metal cation
  Function: Converts 2-succinyl-6-hydroxy-2,4-cyclohexadiene-1-carboxylate (SHCHC) to 2-succinylbenzoate (OSB).
  Evidence for the pathway: by sequence model
